Organism: Homo sapiens
Type: enzyme
Location: Mitochondrion; Peripheral membrane protein; Mitochondrion inner membrane
General function: Involved in hydrogen ion transporting ATP synthase activity, rotational mechanism
Specific function: Mitochondrial membrane ATP synthase (F(1)F(0) ATP synthase or Complex V) produces ATP from ADP in the presence of a proton gradient across the membrane which is generated by electron transport complexes of the respiratory chain. F-type ATPases consist of two structural domains, F(1) - containing the extramembraneous catalytic core, and F(0) - containing the membrane proton channel, linked together by a central stalk and a peripheral stalk. During catalysis, ATP synthesis in the catalytic domain of F(1) is coupled via a rotary mechanism of the central stalk subunits to proton translocation. Part of the complex F(1) domain and the central stalk which is part of the complex rotary element. The gamma subunit protrudes into the catalytic domain formed of alpha(3)beta(3). Rotation of the central stalk against the surrounding alpha(3)beta(3) subunits leads to hydrolysis of ATP in three separate catalytic sites on the beta subunits
Domains: ATP-synt (PF00231)

Pathways
Oxidative phosphorylation (map00190)

Associated metabolites
Adenosine triphosphate; ADP; Phosphate; Water

Gene Ontology
Component: protein complex; macromolecular complex; proton-transporting atp synthase complex, catalytic core f(1); proton-transporting two-sector atpase complex, catalytic domain
Function: transmembrane transporter activity; substrate-specific transmembrane transporter activity; ion transmembrane transporter activity; cation transmembrane transporter activity; inorganic cation transmembrane transporter activity; monovalent inorganic cation transmembrane transporter activity; hydrogen ion transmembrane transporter activity; hydrogen ion transporting atp synthase activity, rotational mechanism; proton-transporting atpase activity, rotational mechanism; transporter activity
Process: nucleotide metabolic process; nucleoside phosphate metabolic process; nucleobase, nucleoside and nucleotide metabolic process; nucleobase, nucleoside, nucleotide and nucleic acid metabolic process; cellular nitrogen compound metabolic process; nitrogen compound metabolic process; metabolic process; purine nucleoside triphosphate biosynthetic process; purine ribonucleoside triphosphate biosynthetic process; purine nucleotide biosynthetic process; purine nucleotide metabolic process; atp biosynthetic process; atp synthesis coupled proton transport

References
PMID 14702039, PMID 15489334, PMID 19608861, PMID 15164054, PMID 8227057

Protein: ATP synthase subunit gamma, mitochondrial (gene ATP5C1, UniProt P36542, HMDBP01343, locus 10p15.1); also called F-ATPase gamma subunit